Mechanisms Involved in Gut Microbiota Regulation of Skeletal Muscle
Mechanisms Involved in Gut Microbiota Regulation of Skeletal Muscle. Guangyao Li, et al. Oxid Med Cell Longev. 2022;2022:2151191. PMC9132697, F2

IGF-1 activates mTOR through PI3K/AKT signaling to stimulate protein synthesis. The PI3K/AKT signaling pathway inhibits the expression of myasthenic markers (Murf-1 and Atrogin-1). ROS inhibits mTOR activity by activating the AMPK signaling pathway.

Possible Homo sapiens genes, matched automatically to the figure's text: IGF1, MTOR, FOXO3, MARF1
